Pathway figure: Structure of the Adenoma and Serrated pathway to Colorectal CAncer (ASCCA) model
Paper: Implementation of an optical diagnosis strategy saves costs and does not impair clinical outcomes of a fecal immunochemical test-based colorectal cancer screening program. Jasper L. A. Vleugels, et al. Endosc Int Open. 2017 Dec;5(12):E1197-E1207. PMC5703351, F1

Caption: Structure of the Adenoma and Serrated pathway to Colorectal CAncer (ASCCA) model. Please note that advanced adenoma is a definition and not a state in the model. CRC, colorectal cancer; SSP, sessile serrated polyp; HP, hyperplastic polyp.
